THO complex subunit 2
KEGG ortholog K12879
Symbol: THOC2

## Pathways
* Nucleocytoplasmic transport (map03013)
* Spliceosome (map03040)

## Diseases
* X-linked intellectual developmental disorder (H00480)
* Arthrogryposis multiplex congenita (H02299)

## Functional classification
* KEGG Orthology (KO) > Brite Hierarchies > Protein families: genetic information processing > Messenger RNA biogenesis
* KEGG Orthology (KO) > Brite Hierarchies > Protein families: genetic information processing > Spliceosome
* Messenger RNA biogenesis > Eukaryotic type > mRNA surveillance and transport factors > Transport factors > TREX complex
* Spliceosome > Complex C > Other components > EJC/TREX
* Spliceosome > Other splicing related proteins > Spliceosome associated proteins (SAPs) > TREX complex

## Genes in model organisms
* Homo sapiens (human): THOC2
* Mus musculus (house mouse): Thoc2l, Thoc2
* Drosophila melanogaster (fruit fly): tho2
* Caenorhabditis elegans (nematode): thoc-2
* Saccharomyces cerevisiae (budding yeast): THO2
* Arabidopsis thaliana (thale cress): THO2
* Rattus norvegicus (rat): Thoc2, Thoc2l
* Danio rerio (zebrafish): thoc2
* Schizosaccharomyces pombe (fission yeast): tho2
* Oryza sativa japonica (Japanese rice): 4324336

## Cross-references
* TC: 3.A.22.1

## References
* Boyne JR et al. Recruitment of the complete hTREX complex is required for Kaposi's sarcoma-associated herpesvirus intronless mRNA nuclear export and virus replication. PLoS Pathog 4:e1000194 (2008) doi:10.1371/journal.ppat.1000194
